Organism: Homo sapiens

Complexes listed under this subunit:
1. [this subunit] x2 [PDB; PDB:8tsk]

Subunit: LIAS